cephalosporin C biosynthetic gene cluster (FunBGCs FBGC00380)

Organism: Acremonium chrysogenum ATCC 11550
Core enzymes: NRPS

Genes, in cluster order
- cefM (ACRE_003200; KFH48645.1): major facilitator superfamily transporter CefM
- cefD1 (ACRE_003210; KFH48713.1): CoA ligase CefD1
- cefD2 (ACRE_003220; KFH48581.1): epimerase CefD2
- pcbC (ACRE_003230; KFH48817.1): 2OG-Fe(II)-dependent dioxygenase PcbC
- pcbA (ACRE_003240; KFH48607.1): nonribosomal peptide synthetase PcbA
- orf3 (ACRE_003250; KFH48730.1): dehydrogenase Orf3
- cefT (ACRE_003260; KFH48706.1): major facilitator superfamily transporter CefT
- cefP (ACRE_003270; KFH48720.1): major facilitator superfamily transporter CefP
- cefR (ACRE_003280; KFH48613.1): transcription factor CefR

References: PMID 25291769, doi:10.1128/genomeA.00948-14